Reaction: tetradecanoyl-CoA + NAD(P)H + O2 = NAD(P) + trans-tetradec-11-enoyl-CoA + 2 H2O
Not balanced or not checked.
Compounds:
- tetradecanoyl-CoA (MNXM1104283; chebi:57385), C35H58N7O17P3S, charge -4, SMILES CCCCCCCCCCCCCC(=O)SCCNC(=O)CCNC(=O)[C@H](O)C(C)(C)COP(=O)([O-])OP(=O)([O-])OC[C@H]1O[C@@H](N2C=NC3=C2N=CN=C3N)[C@H](O)[C@@H]1OP(=O)([O-])[O-]
- NAD(P)H (MNXM162231; metacycM:NADH-P-OR-NOP), C21H26N7O14P2*, charge -2, SMILES [*]O[C@@H]1[C@H](O)[C@@H](COP(=O)([O-])OP(=O)([O-])OC[C@H]2O[C@@H](N3C=CCC(C(N)=O)=C3)[C@H](O)[C@@H]2O)O[C@H]1N1C=NC2=C1N=CN=C2N
- O2 (MNXM735438; chebi:15379), O2, charge 0, SMILES O=O
- NAD(P) (MNXM137; metacycM:NAD-P-OR-NOP), C21H25N7O14P2*, charge -1, SMILES [*]O[C@@H]1[C@H](O)[C@@H](COP(=O)([O-])OP(=O)([O-])OC[C@H]2O[C@@H]([N+]3=CC=CC(C(N)=O)=C3)[C@H](O)[C@@H]2O)O[C@H]1N1C=NC2=C(N)N=CN=C21
- trans-tetradec-11-enoyl-CoA (MNXM2437; chebi:15460), C35H60N7O17P3S, charge 0, SMILES CC/C=C/CCCCCCCCCC(=O)SCCNC(=O)CCNC(=O)[C@H](O)C(C)(C)COP(=O)(O)OP(=O)(O)OC[C@H]1O[C@@H](N2C=NC3=C2N=CN=C3N)[C@H](O)[C@@H]1OP(=O)(O)O
- H2O (WATER; mnx:WATER), H2O, charge 0, SMILES [H]O[H]

The same reaction in each source database:
- ModelSEED: O2 + H+ + Myristoyl-CoA + NADH-P-OR-NOP = 2 H2O + (11E)-Tetradecenoyl-CoA + NAD-P-OR-NOP

Names: myristoyl-CoA 11-(E) desaturase; 1.14.99.31-RXN.c; n-tetradecanoyl-CoA,NAD(P)H:O2 oxidoreductase [11-(E) desaturating]
EC numbers: 1.14.99.31 (Transferred entry: 1.14.19.24)
Source identifiers: ModelSEED rxn17133
MetaNetX MNXR173942
